H3C2 (Homo sapiens): relations recorded in Comparative Toxicogenomics Database
Gene-to-gene relations here were derived automatically, often by joining two papers through a shared chemical. They need not mean that one gene acts on the other.

H3C2 has its expression controlled by PPARA [PMID 19710929].
H3C2 is affected by 2,3,7,8-tetrachlorodibenzodioxine [PMID 22574217, 26159488]; 2-palmitoylglycerol [PMID 37199045]; BKM120 [PMID 36139627]; N(alpha)-methyl-L-tryptophan [PMID 31054353]; Zinc deficiency [PMID 18593933]; aflatoxin B1 [PMID 20106945, 21632981, 27153756]; all-trans-retinoic acid [PMID 7501971, 17185360, 17428788, 17761849, 17851529, 22879880 and 4 more]; antimycin A [PMID 33512557]; aristolochic acid A [PMID 33212167]; benzene [PMID 33064461]; benzo[a]pyrene [PMID 20127859, 21632981, 22316170, 27901495]; benzo[a]pyrene diol epoxide I [PMID 19150397]; berberine [PMID 27311644]; bisphenol A [PMID 29275510]; cadmium atom [PMID 35301059]; cadmium dichloride [PMID 26314618]; cisplatin [PMID 27392435]; copper(II) sulfate [PMID 19549813]; deguelin [PMID 33512557]; doxorubicin [PMID 30031762]; endosulfan [PMID 26159488]; ethanol [PMID 28986285]; fenpyroximate [PMID 33512557]; hydroquinone [PMID 23416264]; iron dichloride [PMID 35984750].
H3C2 is affected by lucanthone [PMID 21148553]; menadione [PMID 20044591]; methyl methanesulfonate [PMID 23649840]; methylisothiazolinone [PMID 31629900]; methylmercury chloride [PMID 28001369]; naphthoquinone [PMID 23811387]; nickel sulfate [PMID 17382205]; pirinixic acid [PMID 19710929]; propanal [PMID 26079696]; pyrimidifen [PMID 33512557]; quercetin [PMID 21632981]; resorcinol [PMID 22623647]; rotenone [PMID 33512557]; silicon dioxide [PMID 23806026]; sodium arsenite [PMID 24516582, 37682722]; sotorasib [PMID 36139627]; tebufenpyrad [PMID 33512557]; thifluzamide [PMID 33512557]; thimerosal [PMID 16870260]; trametinib [PMID 36139627]; urethane [PMID 28818685]; versicolorin A [PMID 32106047].